An enzyme

[Reaction]
- a 3-oxo-5alpha-steroid + acceptor = a 3-oxo-Delta4-steroid + reduced acceptor

[Reactions in KEGG]
- 5alpha-Androstane-3,17-dione + Acceptor <=> Androstenedione + Reduced acceptor (R01834)
- 3-Oxo-5alpha-steroid + Acceptor <=> 3-Oxo-Delta4-steroid + Reduced acceptor (R02643)
- 4-Cholesten-7alpha,12alpha-diol-3-one + Reduced acceptor <=> 7alpha,12alpha-Dihydroxy-5alpha-cholestan-3-one + Acceptor (R04827)

[Substrates]
- 3-oxo-5alpha-steroid; acceptor

[Products]
- 3-oxo-Delta4-steroid; reduced acceptor

[Pathways]
- Steroid degradation (map00984)
- Microbial metabolism in diverse environments (map01120)

The enzyme described above: 3-oxo-5alpha-steroid 4-dehydrogenase (acceptor)
EC 1.3.99.5
Class: Oxidoreductases > Acting on the CH-CH group of donors > With unknown physiological acceptors
Systematic name: 3-oxo-5alpha-steroid:acceptor Delta4-oxidoreductase
Also called: steroid 5alpha-reductase; 3-oxosteroid Delta4-dehydrogenase; 3-oxo-5alpha-steroid Delta4-dehydrogenase; steroid Delta4-5alpha-reductase; Delta4-3-keto steroid 5alpha-reductase; Delta4-3-oxo steroid reductase; Delta4-3-ketosteroid5alpha-oxidoreductase; Delta4-3-oxosteroid-5alpha-reductase; 3-keto-Delta4-steroid-5alpha-reductase; 5alpha-reductase; testosterone 5alpha-reductase; 4-ene-3-ketosteroid-5alpha-oxidoreductase; Delta4-5alpha-dehydrogenase; 3-oxo-5alpha-steroid:(acceptor) Delta4-oxidoreductase; tesI (gene name)

[Comment]
- A flavoprotein. This bacterial enzyme, characterized from Comamonas testosteroni, is involved in androsterone degradation. cf. EC 1.3.1.22, 3-oxo-5alpha-steroid 4-dehydrogenase (NADP+).

[Orthologs]
- 3-oxo-5alpha-steroid 4-dehydrogenase (tesI, K16051)

[History]
- EC 1.3.99.5 created 1965, modified 2012

[References]
- LEVY HR and TALALAY P. Bacterial oxidation of steroids. II. Studies on the enzymatic mechanism of ring A dehydrogenation. J Biol Chem 234:2014-21 (1959) PMID:13673006
- Florin C et al. Comamonas testosteroni 3-ketosteroid-delta 4(5 alpha)-dehydrogenase: gene and protein characterization. J Bacteriol 178:3322-30 (1996) PMID:8655514
- Horinouchi M et al. A new bacterial steroid degradation gene cluster in Comamonas testosteroni TA441 which consists of aromatic-compound degradation genes for seco-steroids and 3-ketosteroid dehydrogenase genes. Appl Environ Microbiol 69:4421-30 (2003) PMID:12902225
